One subsystem of OptFlux repository model iAbaylyiV4, a genome-scale metabolic model of Acinetobacter baylyi ADP1: 1 reaction and 1 gene.
The model file names no subsystems; reactions are grouped by the subsystem or pathway that their identifiers have in BiGG, VMH, KEGG or MetaCyc, so a group may be only a fragment of its pathway.

1. histidine ammonia-lyase
   l-histidine => nh4+ + urocanate  (cytosol)
   Genes: ACIAD_RS02615

Subsystem: L-histidine degradation I